Organism: Homo sapiens

Steps, following the curated links (steps without a link are placed after those that make their inputs):

1. Formation of energy-dependent Nucleolar Silencing Complex (eNoSC)
Inputs: RRP8 + SUV39H1 + SIRT1 + Chromatin (H3K9me2)
Outputs: eNoSC
Takes place in: nucleoplasm
Inhibitors (-): 5S RNA, 5.8S rRNA, 28S rRNA
RRP8 (Nucleomethylin, NML), SIRT1, and SUV39H1 form the energy-dependent Nucleolar Silencing Complex (eNoSC) at inactive rRNA genes (Murayama et al. 2008). RRP8 is constitutively located in the nucleolus (Yang et al. 2013), binds histone H3 dimethylated at lysine-9 (Murayama et al. 2008) and appears to recruit SIRT1 from the nucleoplasm to the nucleolus (Yang et al. 2013). The eNoSC binds chromatin throughout the rRNA transcription unit. SIRT1 may deacetylate and, hence, activate SUV39H1 but this has not yet been shown at rDNA. Abrogation of any member of eNoSC interferes with binding of the other members of the complex. The eNoSC complex appears to cause spreading of heterochromatin at rDNA.
Where:
  Chromatin (H3K9me2) = complex of DNA, Nucleosome with H3K9me2
  Nucleosome with H3K9me2 = complex of 2 HIST1H4 (H4C1), 2 Histone H2B, 2 Histone H2A, 2 Histone H3 dimethylated at lysine-9
  Histone H2B = any of HIST1H2BK, HIST3H2BB, HIST1H2BA (H2BC1), HIST1H2BC (H2BC4), HIST1H2BD (H2BC5), HIST1H2BL, HIST1H2BN, HIST1H2BM, HIST1H2BB (H2BC3), HIST1H2BH (H2BC9), HIST1H2BO, HIST2H2BE, HIST1H2BJ, H2BFS (H2BC12L)
  Histone H2A = any of Histone H2A-Bbd (H2AB1), HIST1H2AB (H2AC4), HIST1H2AJ, HIST1H2AD (H2AC7), HIST1H2AC (H2AC6), HIST2H2AA3, HIST2H2AC, H2AFJ (H2AJ), H2AFV (H2AZ2), H2AFX (H2AX)
  Histone H3 dimethylated at lysine-9 = any of Me2K10-HIST1H3A (H3C1), Me2K10-HIST2H3A (H3C15), Me2K-10-H3F3A (H3-3A)
  Me2K10-HIST1H3A (H3C1): with N6,N6-dimethyl-L-lysine at 10
  Me2K10-HIST2H3A (H3C15): with N6,N6-dimethyl-L-lysine at 10
  Me2K-10-H3F3A (H3-3A): with N6,N6-dimethyl-L-lysine at 10
  eNoSC = complex of RRP8, SUV39H1, SIRT1, Chromatin (H3K9me2)
  5S RNA, 5.8S rRNA, 28S rRNA = any of 28S rRNA (M11167), 5.8S rRNA (J01866), 5S rRNA (V00589)
Evidence (PubMed): 18485871, 23897426
Next: step 2

2. eNoSC deacetylates histone H3
Inputs: NAD + Chromatin with acetylated H3
Outputs: NAM + Chromatin + 2'-O-acetyl-ADP-ribose
Takes place in: nucleoplasm
Catalysed by: eNoSC, histone deacetylase activity (active unit: SIRT1) (EC 3.5.1.98)
The Sirtuin-1 (SIRT1) component of eNoSC deacetylates histone H3 at lysine-9 (Vaquero et al. 2004, Murayama et al. 2008). The reaction uses nicotinamide adenine dinucleotide (NAD) as the acceptor of the acetyl group and generates nicotinamide and 1-O-acetyl-ADP-ribose as products (Vaquero et al. 2004). The use of NAD links the reaction to the overall energy balance of the cell. Cells exposed to high glucose have a greater NADH:NAD ratio and therefore lower activity of eNoSC (Murayama et al. 2008). Low glucose produces higher NAD and higher activity of eNoSC.
Where:
  Chromatin with acetylated H3 = complex of DNA, Nucleosome (H3K9ac, H3K14ac)
  Nucleosome (H3K9ac, H3K14ac) = complex of 2 HIST1H4 (H4C1), 2 Histone H2B, 2 Histone H2A, 2 Histone H3 (H3K9ac, H3K14ac)
  Histone H3 (H3K9ac, H3K14ac) = any of 2xAcK-HIST1H3A (H3C1), 2xAcK-HIST2H3A (H3C15), 2xAcK-H3F3A (H3-3A)
  2xAcK-HIST1H3A (H3C1): with N6-acetyl-L-lysine at 10, N6-acetyl-L-lysine at 15
  2xAcK-HIST2H3A (H3C15): with N6-acetyl-L-lysine at 10, N6-acetyl-L-lysine at 15
  2xAcK-H3F3A (H3-3A): with N6-acetyl-L-lysine at 10, N6-acetyl-L-lysine at 15
  NAM = nicotinamide
  Chromatin = complex of Nucleosome (Deacetylated), DNA
  Nucleosome (Deacetylated) = complex of 2 HIST1H4 (H4C1), 2 Histone H2B, 2 Histone H2A, 2 Histone H3
  Histone H3 = any of HIST1H3A (H3C1), HIST2H3A (H3C15), H3F3A (H3-3A)
  2'-O-acetyl-ADP-ribose = 2''-O-acetyl-ADP-D-ribose(2-)
Evidence (PubMed): 15469825, 18485871
Next: step 3

3. eNoSC dimethylates histone H3 at lysine-9
Inputs: 2 SAM + Chromatin
Outputs: 2 SAH + Chromatin (H3K9me2)
Takes place in: nucleoplasm
Catalysed by: eNoSC, histone H3K9 methyltransferase activity (active unit: SUV39H1)
The SUV39H1 component of eNoSC dimethylates histone H3 at lysine-9 (Murayama et al. 2008). The reaction depends on the prior deacetylation reaction catalyzed by the SIRT1 component of eNoSC. Histone H3 dimethylated at lysine-9 inhibits expression of rRNA genes.
Where:
  SAM = S-adenosyl-L-methionine zwitterion
  SAH = S-adenosyl-L-homocysteine zwitterion
Evidence (PubMed): 18485871

4. SIRT1 deacetylates TAF1B in SL1 complex
Inputs: NAD + Acetylated SL1
Outputs: NAM + 2'-O-acetyl-ADP-ribose + SL1
Takes place in: nucleoplasm
Catalysed by: SIRT1, NAD-dependent protein lysine deacetylase activity (EC 2.3.1.286)
As inferred from mouse, SIRT1, an NAD+ dependent deacetylase, deacetylates the TAF1B (TAF(1)68) subunit of the SL1 complex. Deacetylation of TAF1B inhibits transcription of rRNA genes.
Where:
  Acetylated SL1 = complex of TBP, TAF1D, Ac-TAF1B, TAF1A, TAF1C
  Ac-TAF1B: with N6-acetyl-L-lysine
  SL1 = complex of TBP, TAF1D, TAF1A, TAF1B, TAF1C
Follows, from another pathway: Acetylation of SL1

5. RRP8 binds RNA
Inputs: 5S RNA, 5.8S rRNA, 28S rRNA + RRP8
Outputs: NML:5S RNA, rRNA
Takes place in: nucleoplasm
RRP8 (Nucleomethylin, NML) recruits SIRT1 to the nucleolus to form the energy-dependent Nucleolar Silencing Complex (eNoSC), which induces chromatin changes that inhibit rRNA transcription. RRP8 can bind 5S RNA (transcribed by RNA ploymerase III), 5.8S rRNA, and 28S rRNA and the bound RNA prevents RRP8 from binding SIRT1 (Yang et al. 2013). Thus the level of 5S RNA, 5.8S rRNA, and 28S rRNA in the nucleus negatively regulates the assembly of eNoSC, coupling transcriptional regulation of rRNA to epigenetic silencing of rRNA genes.
Where:
  NML:5S RNA, rRNA = complex of 5S RNA, 5.8S rRNA, 28S rRNA, RRP8
Evidence (PubMed): 23897426

Genes (39): H2AB1, H2AC14, H2AC18, H2AC20, H2AC4, H2AC6, H2AC7, H2AJ, H2AX, H2AZ2, H2BC1, H2BC11, H2BC12, H2BC12L, H2BC13, H2BC14, H2BC15, H2BC17, H2BC21, H2BC26, H2BC3, H2BC4, H2BC5, H2BC9, H3-3A, H3C1, H3C15, H4C1, J01866, M11167, RRP8, SIRT1, SUV39H1, TAF1A, TAF1B, TAF1C, TAF1D, TBP, V00589

These steps make up the pathway: SIRT1 negatively regulates rRNA expression
Reactome R-HSA-427359; GO: rDNA heterochromatin formation (GO:0000183)

Parent pathway: Negative epigenetic regulation of rRNA expression

Expression of rRNA genes is coupled to the overall metabolism of the cell by the NAD-dependent histone deacetylase SIRT1, a component of the Energy-dependent Nucleolar Silencing Complex (eNoSC) (Murayama et al. 2008, reviewed in Salminen and Kaarniranta 2009, Grummt and Voit 2010). eNoSC comprises Nucleomethylin (NML), SIRT1, and the histone methylase SUV39H1 (Murayama et al. 2008). Deacetylation and methylation of histone H3 in the chromatin of a rRNA gene by eNoSC causes reduced expression of the gene. When glucose is low, NAD is high (NADH is low), activity of SIRT1 is high, and activity of rRNA genes is reduced. It is hypothesized that eNoSC forms on a nucleosome containing dimethylated lysine-9 on histone H3 (H3K9me2) and then eNoSC deacetylates and dimethylates the adjacent nucleosome, thus catalyzing spreading of H3K9me2 throughout the gene.
Evidence (PubMed): 20023389, 19010308, 18485871